ferrous sulfate heptahydrate (cpd26493) in ModelSEED biochemistry

Synonyms: FeSO4-7H2O; Iron (II) sulfate heptahydrate; Iron sulfate heptahyrate; iron(2+) sulfate heptahydrate; iron(II) sulfate heptahydrate

MetaCyc CPD0-2418

Formed in:
- ferrous sulfate heptahydrate [inside] <=> ferrous sulfate heptahydrate [outside] (rxn39140)